T-box(Thr) regulon
Streptococcus pneumoniae TIGR4, RegPrecise 3

Biological process: Amino acid metabolism
Effector: Thr-tRNA
Regulator family: RF00230
Regulog: T-box(Thr) - Streptococcaceae
Regulator type: RNA regulatory element
Size: 2 genes in 1 operons
Method: comparative genomics reconstruction; positions are relative to the first gene's start codon

Regulated operons:
Operon SP_1630-thrS
  Element: ATAATCCATAGAGAC... at -168 (score 89.5)
  SP_1630: hypothetical protein
  thrS (SP_1631): Threonyl-tRNA synthetase (EC 6.1.1.3)
